3-amino-5-hydroxybenzoyl-[polyketide synthase] (cpd48588) in ModelSEED biochemistry

formula C21H31N4O10PR2S, charge 0; SMILES *[NH2+][C@@H](COP(=O)([O-])OCC(C)(C)[C@@H](O)C(=O)NCCC(=O)NCCSC(=O)c1cc(N)cc(O)c1)C(*)=O

MetaCyc Amino-Hydroxybenzoyl-PKS

Formed in:
- ATP + AHBA + Polyketide-ACP-Proteins <=> PPi + AMP + 3-amino-5-hydroxybenzoyl-[polyketide synthase] (rxn57703)
Consumed in:
- 7 NADPH + 15 H+ + 3 Malonyl-CoA + 3 Methylmalonyl-CoA + 3-amino-5-hydroxybenzoyl-[polyketide synthase] + a (2R)-2-methoxymalonyl-[acp] <=> 4 H2O + 7 NADP + 6 CoA + 7 CO2 + ACP + octaketide-[ansamitomycin PKS] (rxn57365)